Reaction: Digoxin <-> Digoxin (SABIO-RK)

Homo sapiens:
  - Digoxin => Digoxin; rate law Michaelis-Menten; recombinant; pH 7.3, 37 °C; Km(Digoxin) 7.8e-06 ± 2e-06 M, concentration(Digoxin) 0 to 3e-05 M
Rattus norvegicus:
  - Digoxin => Digoxin; rate law Michaelis-Menten; recombinant; pH 7.3, 37 °C; Km(Digoxin) 8e-06 ± 2.2e-06 M, concentration(Digoxin) 0 to 0.0001 M